Organism: Aliivibrio fischeri (Vibrio fischeri)

Sub-pathway: 2-hydroxy-3-oxobutyl phosphate from D-ribulose 5-phosphate
Step 1 of 1: 3,4-dihydroxy-2-butanone 4-phosphate synthase, gene ribB, UniProt Q9L6K8, EC 4.1.99.12
  D-ribulose 5-phosphate = (2S)-2-hydroxy-3-oxobutyl phosphate + formate + H(+) [RHEA:18457]
  Cofactors: Mg(2+), Mn(2+)
  Evidence for the pathway: by sequence model

Sub-pathway: riboflavin from 2-hydroxy-3-oxobutyl phosphate and 5-amino-6-(D-ribitylamino)uracil
Step 1 of 2: 6,7-dimethyl-8-ribityllumazine synthase, gene ribH, UniProt Q8G9G4, EC 2.5.1.78
  (2S)-2-hydroxy-3-oxobutyl phosphate + 5-amino-6-(D-ribitylamino)uracil = 6,7-dimethyl-8-(1-D-ribityl)lumazine + phosphate + 2 H2O + H(+) [RHEA:26152]
  Function: Catalyzes the formation of 6,7-dimethyl-8-ribityllumazine by condensation of 5-amino-6-(D-ribitylamino)uracil with 3,4-dihydroxy-2-butanone 4-phosphate. This is the penultimate step in the biosynthesis of riboflavin.
  Evidence for the pathway: by sequence model

Pathway: riboflavin biosynthesis (cofactor biosynthesis) in Aliivibrio fischeri (Vibrio fischeri).
